T-box(Phe) regulon
Lactobacillus johnsonii NCC 533, RegPrecise 3

Biological process: Amino acid metabolism
Effector: Phe-tRNA
Regulator family: RF00230
Regulog: T-box(Phe) - Lactobacillaceae
Regulator type: RNA regulatory element
Size: 2 genes in 1 operons
Method: comparative genomics reconstruction; positions are relative to the first gene's start codon

Regulated operons:
- pheS-pheT. Element: ATTAAATGCGATGAT... at -245 (score 101.5). Genes: pheS (LJ1625): Phenylalanyl-tRNA synthetase alpha chain (EC 6.1.1.20); pheT (LJ1624): Phenylalanyl-tRNA synthetase beta chain (EC 6.1.1.20).
